MIR559 (Homo sapiens): relations recorded in Comparative Toxicogenomics Database

MIR559 is affected by Radon [PMID 23294299]; Silver [PMID 26551752]; benzo[a]pyrene [PMID 27901495]; progesterone [PMID 22950660].